# Seed coat, seed

Organism: Arabidopsis_thaliana
Source: GreenCells
Tissue: seed

Published markers (18):
- AT1G05250: AT1G05250; PCMDB
- AT1G09540: MYB61; PCMDB
- AT1G17260: AHA10; PCMDB
- AT1G29160: AT1G29160; PCMDB
- AT1G53500: MUM4; PCMDB
- AT1G62060: AT1G62060; PCMDB
- AT1G75390: bZIP44; PCMDB
- AT2G48130: AT2G48130; PCMDB
- AT3G10320: AT3G10320; PCMDB
- AT3G13540: MYB5; PCMDB
- AT3G20210: DELTA-VPE; PCMDB
- AT3G29810: COBL2; PCMDB
- AT3G50990: AT3G50990; PCMDB
- AT3G59030: TT12; PCMDB
- AT4G09820: TT8; PCMDB
- AT4G09960: STK; PCMDB
- AT5G02110: CYCD7;1; PCMDB
- AT5G17800: MYB56; PCMDB
